Equation: selenite + a quinone + H2O = selenate + a quinol
Participants:
- selenite [selenite(2−)]: CHEBI:18212; formula O3Se, charge -2; SMILES O=[Se]([O-])[O-]
- a quinone [1,4-benzoquinones]: CHEBI:132124; formula C6O2R4, charge 0; SMILES [1*]C1=C([2*])C(=O)C([3*])=C([4*])C1=O
- H2O [water]: CHEBI:15377; formula H2O, charge 0; SMILES O
- selenate: CHEBI:15075; formula O4Se, charge -2; SMILES O=[Se](=O)([O-])[O-]
- a quinol [hydroquinones]: CHEBI:24646; formula C6H2O2R4, charge 0; SMILES [1*]c1c([2*])c(O)c([3*])c([4*])c1O
Reaction SMILES (left to right): O=[Se]([O-])[O-].[1*]C1=C([2*])C(=O)C([3*])=C([4*])C1=O.[H]O[H]>>O=[Se](=O)([O-])[O-].[1*]C1=C(O)C([4*])=C([3*])C(O)=C1[2*]
Status: approved, chemically balanced.
Specific form of: selenite + A + H2O = selenate + AH2 (RHEA:14029)
General form of 1 reaction(s):
- selenite + menaquinone-8 + H2O = selenate + menaquinol-8 (RHEA:34939)

Enzymes curated in Swiss-Prot (3 proteins, 1 organisms):
- Mesobacillus selenatarsenatis (strain DSM 18680 / JCM 14380 / FERM P-15431 / SF-1): srdA (A0A0A8X0K1; curator inference; PMID:21357486); srdC (A0A0A8X338; curator inference; PMID:21357486); srdB (A0A0A8X5N4; curator inference; PMID:21357486)

Literature: PMID:16885262, PMID:21357486

Enzyme classification: EC 1.97.1.14, selenate reductase (quinol)
Gene Ontology function: GO:0033797 selenate reductase activity
Cross-references: MetaCyc RXN-24479
Rhea entry RHEA:51636.
